Fatty acid biosynthesis in Nitrosococcus oceani (strain ATCC 19707 / BCRC 17464 / JCM 30415 / NCIMB 11848 / C-107)

Class: Lipid metabolism

Member: Acyl carrier protein, gene acpP (Noc_1664), UniProt Q3JAL0
  Location: Cytoplasm
  Function: Carrier of the growing fatty acid chain in fatty acid biosynthesis.
  Evidence for the pathway: by sequence model
Member: 3-hydroxydecanoyl-[acyl-carrier-protein] dehydratase, gene fabA (Noc_2113), UniProt Q3J9C3, EC 4.2.1.59, 5.3.3.14
  a (3R)-hydroxyacyl-[ACP] = a (2E)-enoyl-[ACP] + H2O [RHEA:13097]
  (3R)-hydroxydecanoyl-[ACP] = (2E)-decenoyl-[ACP] + H2O [RHEA:41860]
  (2E)-decenoyl-[ACP] = (3Z)-decenoyl-[ACP] [RHEA:23568]
  Location: Cytoplasm
  Evidence for the pathway: by sequence model
